Organism: Homo sapiens
Source: CollecTRI
Content: signed transcription factor to target gene interactions collected from curated and text-mined resources

Activated targets (9):
- BMP4 (bone morphogenetic protein 4): GOA; PMID 23918801
- C6 (complement C6): ExTRI (sign from the factor's usual mode); PMID 17174323
- ESRRB (estrogen related receptor beta): GOA; PMID 23918801
- GATA6 (GATA binding protein 6): GOA; PMID 23918801
- KLF5 (KLF transcription factor 5): GOA; PMID 23918801
- PRDM14 (PR/SET domain 14): GOA; PMID 23918801
- TBX3 (T-box transcription factor 3): GOA; PMID 23918801
- TET2 (tet methylcytosine dioxygenase 2): ExTRI (sign from the factor's usual mode); PMID 23254757
- TET3 (tet methylcytosine dioxygenase 3): ExTRI (sign from the factor's usual mode); PMID 23254757

Transcription factor: PRDM4 (PR/SET domain 4)
